MAST4-IT1 (Homo sapiens): relations recorded in Comparative Toxicogenomics Database

MAST4-IT1 is affected by propofol [PMID 35238236].